Pathway figure: Sepsis-Induced Thrombus Formation and Cell-Specific HIFs.
Paper: Sepsis-Induced Thrombus Formation and Cell-Specific HIFs. Colin E. Evans, et al. Thromb Res. 2018 Nov;171:187-189. PMC6515540, F1
Candidate Homo sapiens genes, from OCR of the figure and alias matching: C6, HIF1A, ARNT, C8B, C5, C7, C8A, SERPINE1, TF, TFPI, C8G, C9

Caption: Proposed model of sepsis-induced thrombus formation. Abbreviations: EC, endothelial cell; Mac, macrophage; MMP, matrix metalloproteinase; PAI, plasminogen activator inhibitor; PMN, polymorphonuclear cell; TF, tissue factor; TFPI, tissue factor pathway inhibitor.
